Reaction catalysed:
- UDP-N-acetyl-alpha-D-glucosamine + NAD(+) = UDP-2-acetamido-3-dehydro-2-deoxy-alpha-D-glucopyranose + NADH + H(+)
Rhea reactions: UDP-N-acetyl-alpha-D-glucosamine + NAD(+) = UDP-2-acetamido-3-dehydro-2-deoxy-alpha-D-glucopyranose + NADH + H(+) (RHEA:42660)
Pathways recorded on its proteins:
- Bacterial outer membrane biogenesis; LPS lipid A biosynthesis (1)

Swiss-Prot proteins (2 in 2 organisms):
- Acidithiobacillus ferrooxidans (strain ATCC 23270 / DSM 14882 / CIP 104768 / NCIMB 8455) (Ferrobacillus ferrooxidans (strain ATCC 23270)): gnnA (B7JA34)
- Methanococcus maripaludis (strain DSM 14266 / JCM 13030 / NBRC 101832 / S2 / LL): MMP0352 (Q6M0B9)

This is EC 1.1.1.374, UDP-N-acetylglucosamine 3-dehydrogenase.
Class: Oxidoreductases (EC 1.-.-.-) > Acting on the CH-OH group of donors (EC 1.1.-.-) > With NAD(+) or NADP(+) as acceptor (EC 1.1.1.-)
